Text mining of the figure suggests these Homo sapiens genes: APC, CTNNB1, ACF, KRAS, RALGDS, CASP3, CASP9, DCC, TGFBR1, SMAD2, SMAD3, SMAD4, BAX, BCL2

Caption: Colorectal cancer MSI and CIN signaling pathways modified from KEGG database. Genes marked with red rectangles are those candidate genes frequently involved in CRC.
Paper: Multiple Regression Analysis of mRNA-miRNA Associations in Colorectal Cancer Pathway. Fengfeng Wang, et al. Biomed Res Int. 2014;2014:676724. PMC4033420, F1
Pathway figure: Colorectal cancer MSI and CIN signaling pathways modified from KEGG database
